Mechanism of HER2 targeted drugs and EGFR family in breast cancer
Mechanism, safety and efficacy of three tyrosine kinase inhibitors lapatinib, neratinib and pyrotinib in HER2-positive breast cancer. Jun-Cheng Xuhong, et al. Am J Cancer Res. 2019;9(10):2103-2119. PMC6834479, Figure 1

Mechanism of HER2 targeted drugs and EGFR family in breast cancer. Trastuzumab, pertuzumab and TDM-1 bind to the juxtamembrane domain of HER2. Lapatinib is reversible TKI of HER1 and HER2, while neratinib and pyrotinib are irreversible HER 1, 2 and 4 inhibitors. These drugs inhibit downstream signals of EGFR family, especially PI3K/Akt and MAPK pathway, improving proliferation, survival, migration, angiogenesis, drug resistance and suppressing apoptosis of cancer cells.
